Complex: siRNA RISC-loading complex, R2D2 variant
Organism: Drosophila melanogaster
Complex Portal accession: CPX-2730
Also called: Short interfering RNA-RNA-induced silencing complex loading complex

Endoribonclease complex that has dicing, slicing, guide-strand selection, and AGO2-loading activities.The complex binds asymmetrically to duplex siRNAs, selecting one strand of exogenous siRNAs according to the relative thermodynamic stability of base-pairing at either end and loading it onto AGO2 to form RNA-induced silencing complexes (RISCs). The siRNA is processed into 21 nucleotide siRNA duplexes with 2 nucleotide 3′-overhangs by the RNase III family enzyme Dcr-1 (Q9VCU9).

Gene Ontology: RISC-loading complex (GO:0070578); endoribonuclease activity, cleaving siRNA-paired mRNA (GO:0070551); small RNA loading onto RISC (GO:0070922); siRNA binding (GO:0035197)

Components:
Dcr-2 (Endoribonuclease Dcr-2, UniProt A1ZAW0)
r2d2 (UniProt Q9VLW8)
AGO2 (Protein argonaute-2, UniProt Q9VUQ5)

Comment: PSI-XML 2.5 interaction id 6106
EC: 3.1.26
Evidence: physical interaction evidence used in manual assertion (ECO:0000353); intact:EBI-15866370
References: PMID 20639883, PMID 29040648